Subunit: TIMM13
Organism: Homo sapiens

Complexes listed under this subunit:
TIMM8A-TIMM13 complex: TIMM8A, TIMM13 [CORUM, ComplexPortal; PMID 11489896, 14755292]